Organism: Sulfolobus acidocaldarius (strain ATCC 33909 / DSM 639 / JCM 8929 / NBRC 15157 / NCIMB 11770)

Member: Methionine synthase, gene metE (Saci_0828), UniProt Q4JAI4, EC 2.1.1.-
  Cofactors: Zn(2+)
  Function: Catalyzes the transfer of a methyl group to L-homocysteine resulting in methionine formation. The physiological methyl donor is unknown.
  Evidence for the pathway: by sequence model

Pathway: L-methionine biosynthesis via de novo pathway (amino-acid biosynthesis) in Sulfolobus acidocaldarius (strain ATCC 33909 / DSM 639 / JCM 8929 / NBRC 15157 / NCIMB 11770).
